Tryptophan--tRNA ligase, mitochondrial (Tryptophanyl tRNA synthetase 2 (mitochondrial), Wars2, UniProt F1M8H2)

Organism: not recorded

Reactions catalysed:
L-Tryptophan + Adenosine triphosphate + tRNA(Tyr) => L-Tryptophyl-tRNA(Trp) + 3'-AMP + Pyrophosphate
Adenosine triphosphate + L-Tryptophan + tRNA(Trp) => Adenosine monophosphate + Pyrophosphate + L-Tryptophyl-tRNA(Trp)